Reaction: UDP-N-acetyl-alpha-D-galactosamine + a 3-O-[N-acetyl-beta-D-glucosaminyl-(1->4)-alpha-D-mannosyl)]-(Ser/Thr)-[protein] = UDP + H(+) + a 3-O-[N-acetyl-beta-D-galactosaminyl-(1->3)-N-acetyl-beta-D-glucosaminyl-(1->4)-alpha-D-mannosyl]-(Ser/Thr)-[protein]
Mass and charge balanced.
Compounds:
- UDP-N-acetyl-alpha-D-galactosamine (MNXM1100890; chebi:67138), C17H25N3O17P2, charge -2, SMILES CC(=O)N[C@H]1[C@@H](OP(=O)([O-])OP(=O)([O-])OC[C@H]2O[C@@H](N3C=CC(=O)NC3=O)[C@H](O)[C@@H]2O)O[C@H](CO)[C@H](O)[C@@H]1O
- a 3-O-[N-acetyl-beta-D-glucosaminyl-(1->4)-alpha-D-mannosyl)]-(Ser/Thr)-[protein] (MNXM744097; metacycM:bGlucNAc-14-Man-R), C17H27N2O12*3, charge 0, SMILES [*]N[C@H](C([*])=O)[C@H]([*])O[C@H]1O[C@H](CO)[C@@H](O[C@@H]2O[C@H](CO)[C@@H](O)[C@H](O)[C@H]2NC(C)=O)[C@H](O)[C@@H]1O
- UDP (MNXM1102128; chebi:58223), C9H11N2O12P2, charge -3, SMILES O=C1C=CN([C@@H]2O[C@H](COP(=O)([O-])OP(=O)([O-])[O-])[C@@H](O)[C@H]2O)C(=O)N1
- H(+) (MNXM1; mnx:PROTON), H, charge 1, SMILES [H+]
- a 3-O-[N-acetyl-beta-D-galactosaminyl-(1->3)-N-acetyl-beta-D-glucosaminyl-(1->4)-alpha-D-mannosyl]-(Ser/Thr)-[protein] (MNXM744095; metacycM:bGalNAc-13-bGlucNAc-14-Man-R), C25H40N3O17*3, charge 0, SMILES [*]N[C@H](C([*])=O)[C@H]([*])O[C@H]1O[C@H](CO)[C@@H](O[C@@H]2O[C@H](CO)[C@@H](O)[C@H](O[C@@H]3O[C@H](CO)[C@H](O)[C@H](O)[C@H]3NC(C)=O)[C@H]2NC(C)=O)[C@H](O)[C@@H]1O

The same reaction in each source database:
- MetaCyc: UDP-N-acetyl-alpha-D-galactosamine + a 3-O-[N-acetyl-beta-D-glucosaminyl-(1->4)-alpha-D-mannosyl)]-(Ser/Thr)-[protein] => a 3-O-[N-acetyl-beta-D-galactosaminyl-(1->3)-N-acetyl-beta-D-glucosaminyl-(1->4)-alpha-D-mannosyl]-(Ser/Thr)-[protein] + UDP + H+

Names: protein O-mannose beta-1,3-N-acetylgalactosaminyltransferase
EC numbers: 2.4.1.313 (protein O-mannose beta-1,3-N-acetylgalactosaminyltransferase)
Source identifiers: MetaCyc RXN-19398
MetaNetX MNXR164302
